Methylglyoxal degradation in Saccharophagus degradans (strain 2-40 / ATCC 43961 / DSM 17024)

Class: Secondary metabolite metabolism

Sub-pathway: (R)-lactate from methylglyoxal
Step 2 of 2: Hydroxyacylglutathione hydrolase, gene gloB (Sde_2023), UniProt Q21J46, EC 3.1.2.6
  an S-(2-hydroxyacyl)glutathione + H2O = a 2-hydroxy carboxylate + glutathione + H(+) [RHEA:21864]
  Cofactors: Zn(2+)
  Function: Thiolesterase that catalyzes the hydrolysis of S-D-lactoyl-glutathione to form glutathione and D-lactic acid.
  Evidence for the pathway: by sequence model
